Automatic matches of the figure's words to Homo sapiens gene names (unchecked): WNT1, WNT5A, WNT6, WNT7A, WNT8A, WNT8B, WNT10B, WNT2B, WNT16, WNT2, WNT3, WNT7B, WNT11, WNT9A, WNT9B, WNT4, WNT10A, WNT5B, WNT3A, CTNNB1, FUT1, HNF1A, FZD9, BCR

Caption: Role of Wnt/β-catenin signaling pathway in hematopoiesis and leukemogenesis. Wnt/β-catenin axis is differentially regulated during hematopoiesis. When the pathway is inhibited, correct hematopoiesis is compromised whereas, when slightly activated, there is an increase of hematological stem cell (HSC) clonogenicity and myeloid development. Intermediate-high levels lead to T-cell development. In addition, very high Wnt/β-catenin activation may lead to impaired hematopoiesis and leukemia development.
Paper: The Role Played by Wnt/β-Catenin Signaling Pathway in Acute Lymphoblastic Leukemia. Francesca Chiarini, et al. Int J Mol Sci. 2020 Feb;21(3):1098. PMC7037748, F3
Pathway figure: Role of Wnt/Beta-catenin signaling pathway in hematopoiesis and leukemogenesis
